Organism: Mus musculus
Source: PhosphoSitePlus regulatory sites

Modified sites with a known effect (3):
- S107 phosphorylation: PSPVSRRsISPEPAP | function: activity, induced | process: cytoskeletal reorganization | note: Suppression of hippocampal dendritic spine formation; RhoA activation | PMID 30485813
- S109 phosphorylation: PVSRRSIsPEPAPCS | function: activity, induced | process: cytoskeletal reorganization | note: Suppression of hippocampal dendritic spine formation; RhoA activation | PMID 30485813
- Y361 phosphorylation: PLQDEPLyQTYRAAV | function: protein degradation; ubiquitination | PMID 21029865

Protein: Arhgef15 (Rho guanine nucleotide exchange factor 15)
Protein type: GEF; GEF, Rac/Rho
UniProt: Q5FWH6
